Pathway figure: Inwardly Rectifying Potassium Channel Kir2.1 and its “Kir-ious” Regulation by Protein Trafficking and Roles in Development and Disease
Paper: Inwardly Rectifying Potassium Channel Kir2.1 and its “Kir-ious” Regulation by Protein Trafficking and Roles in Development and Disease. Natalie A. Hager, et al. Front Cell Dev Biol. 2021;9:796136. PMC8864065, F1

Caption: Structural mapping and trafficking model of Kir2.1. (A) A model for the Kir2.1 monomer was generated using AlphaFold2 (accession #P63252) (). Interestingly, the AlphaFold2 predicted structure for Kir2.1 reveals an extended alpha-helix spanning residues 358–388 that is not observed in the crystal structures for Kir channels as this region was removed from the protein prior to crystallization. For simplicity, a dimer of Kir2.1 subunits is shown, rather than the tetramer that would typically exist at the PM. The left subunit on our dimer denotes binding motifs for trafficking factors and the right subunit highlights disease-causing mutations associated with aberrant Kir2.1 trafficking. Left: Selectivity filter (pink), Mg2+/spermine binding site (gray and green where it overlaps with a cholesterol binding residue), cholesterol binding residues (yellow except where they overlap with a Mg2+/spermine binding site [light green], a Cav3 binding site [dark green], or a PIP2 binding site [orange]), Cav3 binding site (CBS, bright green and one dark green where it overlaps with a cholesterol binding site), PIP2 binding residues (red and one orange where it overlaps with a cholesterol binding site), Yxxϕ motif (pink), AP-1 binding site (blue), GRIF-1 interaction region (tan), and ER export signal (purple). Right: The side chains of residues mutated in disease and linked to defective protein trafficking are shown as spheres. Text indicating the specific mutation associated with each is color-coordinated. (B) Trafficking model of Kir2.1 highlighting interacting components at each stage including: Golgin-97, AP-1, GRIF-1, dynamin, Rac1, retromer, and ESCRT. Purple arrows indicate well-studied trafficking routes for Kir2.1 whereas the red arrow denotes a putative endosome-Golgi recycling pathway. MVB, multivesicular bodies; ER, endoplasmic reticulum; PM, plasma membrane.
